Haecon_GEMv05: Drug metabolism (part 3 of 3)
Organism: Haemonchus contortus
531 reactions and 30 genes.

- 6-epipravastatin [cytosol] <=> 6-epipravastatin [extracellular]. 6-epi-pravastatin exit into portal blood, no gene assigned. PMID 11192473.
- pravastatin => 6-epipravastatin in the cytosol. isomerization of pravastatin to 6-epi-pravastatin in hepatocytes, no gene assigned. PMID 9929499, 1680649, 11192473, 9804052.
- H+ + H2O + NADPH + O2 + 6'-exomethylene-simvastatin-lactone form => H2O2 + NADP+ + 6'-beta-hydroxy-methyl-simvastatin-lactone form in the endoplasmic reticulum. oxidation of 6-exomethylene simvastatin to 6-beta-hydroxy methyl simvastatin (EC 1.14.13.-, 1.14.14.1), encoded by V3C99_008127 or V3C99_012815 or V3C99_013232 or V3C99_013894 or V3C99_015041 or V3C99_015153. PMID 9321523, 9804052, 1976071, 1971563, 15998357, 9217719, 16388406.
- H2O + 6'-beta-hydroxy simvastatin lactone => H+ + 6'-beta-hydroxy simvastatin acid in the cytosol. conversion of 6-beta-hydroxy simvastatin lactone to acid form (EC 3.1.1.2), encoded by V3C99_006365 or V3C99_006366. PMID 1976071, 9321523.
- ATP [cytosol] + H2O [cytosol] + 6'-beta-hydroxy simvastatin acid [cytosol] => ADP [cytosol] + H+ [cytosol] + Pi [cytosol] + 6'-beta-hydroxy simvastatin acid [extracellular]. efflux of 6-beta-hydroxy simvastatin acid into bile, no gene assigned. PMID 19482594, 16321621, 15497697. ISBN:9780071769396
- H+ + NADPH + O2 + simvastatin lactone form => H2O + NADP+ + 6'-beta-hydroxy simvastatin lactone in the endoplasmic reticulum. oxidation of simvastatin to 6-beta-hydroxy simvastatin (EC 1.14.13.-, 1.14.14.1), encoded by V3C99_008127 or V3C99_012815 or V3C99_013232 or V3C99_013894 or V3C99_015041 or V3C99_015153. PMID 9321523, 9804052, 1976071, 1971563, 15998357, 9217719, 16388406.
- 6'-beta-hydroxy simvastatin lactone [endoplasmic reticulum] <=> 6'-beta-hydroxy simvastatin lactone [cytosol]. 6HSMVitr, no gene assigned.
- H+ + NADPH + O2 + simvastatin lactone form => 2 H2O + NADP+ + 6'-exomethylene-simvastatin-lactone form in the endoplasmic reticulum. oxidation of simvastatin to 6-exomethylene lactone form (EC 1.14.13.-, 1.14.14.1), encoded by V3C99_008127 or V3C99_012815 or V3C99_013232 or V3C99_013894 or V3C99_015041 or V3C99_015153. PMID 9321523, 9804052, 1976071, 1971563, 15998357, 9217719, 16388406.
- ATP [cytosol] + H2O [cytosol] + 7-alpha-OH-gliclazide [cytosol] => ADP [cytosol] + H+ [cytosol] + Pi [cytosol] + 7-alpha-OH-gliclazide [extracellular]. excretion of 7-alpha-OH-gliclazide into bile, no gene assigned. PMID 1794262.
- 7-alpha-OH-gliclazide [cytosol] <=> 7-alpha-OH-gliclazide [extracellular]. excretion of 7-alpha-OH-gliclazide into hepatic vein, no gene assigned. PMID 8825191.
- H+ + NADPH + O2 + Gliclazide => H2O + NADP+ + 7-alpha-OH-gliclazide in the endoplasmic reticulum. oxidation of gliclazide to 7-alpha-OH-gliclazide in hepatocytes, no gene assigned. PMID 18204476, 1794262, 17517049, 8825191, 3984386.
- 7-alpha-OH-gliclazide [endoplasmic reticulum] <=> 7-alpha-OH-gliclazide [cytosol]. 7AHGLZitr, no gene assigned.
- ATP [cytosol] + H2O [cytosol] + acetaminophen/paracetamol [cytosol] => ADP [cytosol] + H+ [cytosol] + Pi [cytosol] + acetaminophen/paracetamol [extracellular]. efflux of acetaminophen by P-gp from the enterocytes into lumen (EC 3.6.3.44), encoded by V3C99_006669 or V3C99_010198. PMID 16930294, 20955690.
- acetaminophen/paracetamol [extracellular] <=> acetaminophen/paracetamol [cytosol]. uptake of acetaminophen by enterocytes, no gene assigned. PMID 8165189, 34689.
- acetaminophen/paracetamol [cytosol] <=> acetaminophen/paracetamol [endoplasmic reticulum]. ACMPitr, no gene assigned.
- UDP-glucuronate + acetaminophen/paracetamol => H+ + UDP + Acetaminophen glucuronide in the endoplasmic reticulum. glucuronidation of acetaminophen in hepatocytes (EC 2.4.1.17), encoded by V3C99_007068 or V3C99_007540. PMID 11714888, 11215692.
- Acetaminophen glucuronide [endoplasmic reticulum] <=> Acetaminophen glucuronide [cytosol]. ACMPGLUitr, no gene assigned.
- ATP [cytosol] + H2O [cytosol] + Acetaminophen glucuronide [cytosol] => ADP [cytosol] + H+ [cytosol] + Pi [cytosol] + Acetaminophen glucuronide [extracellular]. efflux of acetaminophen-glucuronide-conjugate from enterocytes into portal blood, encoded by V3C99_017265. https://link.springer.com/chapter/10.1007/978-1-4419-0840-7_2
- ATP [cytosol] + H2O [cytosol] + Acetaminophen glucuronide [extracellular] => ADP [cytosol] + H+ [cytosol] + Pi [cytosol] + Acetaminophen glucuronide [cytosol]. uptake of acetaminophen-glucuronide-conjugate by the hepatocytes, encoded by V3C99_017265. https://link.springer.com/chapter/10.1007/978-1-4419-0840-7_2
- H+ + NADPH + O2 + acetaminophen/paracetamol => 2 H2O + NADP+ + NAPQI in the endoplasmic reticulum. NAPQIhr, no gene assigned.
- 5 H+ + 6 NADPH + O2 + SAM + NAPQI + PAPS => 5 H2O + 6 NADP+ + SAH + thiomethyl-conjugate-acetaminophen + PAP in the endoplasmic reticulum. TMACMPhr, no gene assigned.
- UDP-glucuronate + thiomethyl-conjugate-acetaminophen => H+ + UDP + glucuronide-thiomethyl-acetaminophen conjugate in the endoplasmic reticulum. glucuronidation of thiomethyl-acetaminophen conjugate in hepatocytes, no gene assigned. PMID 1026559.
- H+ + NADPH + O2 + thiomethyl-conjugate-acetaminophen => H2O + NADP+ + thiomethyl-sulphoxide-conjugate-acetaminophen in the endoplasmic reticulum. formation of thiomethyl-sulphoxide-conjugate of acetaminophen in hepatocytes, no gene assigned. PMID 11215692.
- UDP-glucuronate + thiomethyl-sulphoxide-conjugate-acetaminophen => H+ + UDP + thiomethyl-sulphoxide-acetaminophen-glucuronide in the endoplasmic reticulum. glucuronidation of thiomethyl-sulphoxide-conjugate of acetaminophen in hepatocytes, no gene assigned. PMID 1026559.
- thiomethyl-sulphoxide-conjugate-acetaminophen [endoplasmic reticulum] <=> thiomethyl-sulphoxide-conjugate-acetaminophen [cytosol]. THSACMPitr, no gene assigned.
- thiomethyl-conjugate-acetaminophen [endoplasmic reticulum] <=> thiomethyl-conjugate-acetaminophen [cytosol]. TMACMPitr, no gene assigned.
- ATP [cytosol] + H2O [cytosol] + acetaminophen/paracetamol [extracellular] => ADP [cytosol] + H+ [cytosol] + Pi [cytosol] + acetaminophen/paracetamol [cytosol]. uptake of acetaminophen by the hepatocytes, encoded by V3C99_017265. https://link.springer.com/chapter/10.1007/978-1-4419-0840-7_2
- acetaminophen-glutathione-conjugate [extracellular] <=> acetaminophen-glutathione-conjugate [cytosol]. uptake of acetaminophen-glutathione-conjugate into the enterocytes, no gene assigned. PMID 533560.
- ATP [cytosol] + H2O [cytosol] + acetaminophen-glutathione-conjugate [cytosol] => ADP [cytosol] + H+ [cytosol] + Pi [cytosol] + acetaminophen-glutathione-conjugate [extracellular]. efflux of acetaminophen-glutathione-conjugate from enterocytes into portal blood, encoded by V3C99_017265. https://link.springer.com/chapter/10.1007/978-1-4419-0840-7_2
- ATP [cytosol] + H2O [cytosol] + acetaminophen-glutathione-conjugate [extracellular] => ADP [cytosol] + H+ [cytosol] + Pi [cytosol] + acetaminophen-glutathione-conjugate [cytosol]. uptake of acetaminophen-glutathione-conjugate by the hepatocytes, encoded by V3C99_017265. https://link.springer.com/chapter/10.1007/978-1-4419-0840-7_2
- acetaminophen-glutathione-conjugate [cytosol] <=> acetaminophen-glutathione-conjugate [endoplasmic reticulum]. ACMPGLUTitr, no gene assigned.
- acetaminophen-glutathione-conjugate => glutamate + cysteine-conjugate-acetaminophen + glycine in the endoplasmic reticulum. ACMPGLUTTRsc, no gene assigned.
- glycine [endoplasmic reticulum] <=> glycine [cytosol]. GLYitr, no gene assigned.
- cysteine-conjugate-acetaminophen [endoplasmic reticulum] <=> cysteine-conjugate-acetaminophen [cytosol]. CYSACMPitr, no gene assigned.
- acetyl-CoA + cysteine-conjugate-acetaminophen => CoA + H+ + acetaminophen-mercapturate-conjugate/N-acetyl-cysteine-acetaminophen in the cytosol. acetylation of cysteine-conjugate-acetaminophen in hepatocytes, no gene assigned. PMID 11215692.
- ATP [cytosol] + H2O [cytosol] + acetaminophen-mercapturate-conjugate/N-acetyl-cysteine-acetaminophen [cytosol] => ADP [cytosol] + H+ [cytosol] + Pi [cytosol] + acetaminophen-mercapturate-conjugate/N-acetyl-cysteine-acetaminophen [extracellular]. efflux of acetaminophen-mercapturate-conjugate from enterocytes into portal blood, encoded by V3C99_017265. https://link.springer.com/chapter/10.1007/978-1-4419-0840-7_2
- ATP [cytosol] + H2O [cytosol] + acetaminophen-mercapturate-conjugate/N-acetyl-cysteine-acetaminophen [extracellular] => ADP [cytosol] + H+ [cytosol] + Pi [cytosol] + acetaminophen-mercapturate-conjugate/N-acetyl-cysteine-acetaminophen [cytosol]. uptake of acetaminophen-mercapturate-conjugate by the hepatocytes, encoded by V3C99_017265. https://link.springer.com/chapter/10.1007/978-1-4419-0840-7_2
- ATP [cytosol] + H2O [cytosol] + cysteine-conjugate-acetaminophen [cytosol] => ADP [cytosol] + H+ [cytosol] + Pi [cytosol] + cysteine-conjugate-acetaminophen [extracellular]. efflux of cysteine-conjugate-acetaminophen into hepatic vein, no gene assigned. PMID 1026559, 11215692.
- H+ + NADPH + O2 + AM1 (cyclosporine) => H2O + NADP+ + AM19 (cyclosporine) in the endoplasmic reticulum. alternative pathway for formation of AM19 from AM1 in hepatocytes (EC 1.14.13.-, 1.14.14.1), encoded by V3C99_008127. PMID 8595701.
- AM19 (cyclosporine) [endoplasmic reticulum] <=> AM19 (cyclosporine) [cytosol]. AM19CSitr, no gene assigned.
- ATP [cytosol] + H2O [cytosol] + AM19 (cyclosporine) [cytosol] => ADP [cytosol] + H+ [cytosol] + Pi [cytosol] + AM19 (cyclosporine) [extracellular]. efflux of AM19-cyclosporine into bile, no gene assigned. PMID 8361996, 8595701, 3276417, 1788988. https://link.springer.com/chapter/10.1007/978-1-4419-0840-7_2
- AM19 (cyclosporine) [cytosol] <=> AM19 (cyclosporine) [extracellular]. efflux of AM19-cyclosporine into hepatic vein, no gene assigned. PMID 8361996, 8595701, 3276417, 1788988. https://link.springer.com/chapter/10.1007/978-1-4419-0840-7_2
- H+ + NADPH + O2 + AM9 (cyclosporine) => H2O + NADP+ + AM19 (cyclosporine) in the endoplasmic reticulum. oxidation of AM9 to AM19 (cyclosporine) in hepatocytes, no gene assigned. PMID 8361996, 2568911, 10503812.
- H+ + SAH + AM1A (cyclosporine) => SAM + AM1A4N (cyclosporine) in the cytosol. demethylation of AM1A to AM1A4N in hepatocytes, no gene assigned. PMID 8361996, 2568911, 10503812.
- ATP [cytosol] + H2O [cytosol] + AM1A4N (cyclosporine) [cytosol] => ADP [cytosol] + H+ [cytosol] + Pi [cytosol] + AM1A4N (cyclosporine) [extracellular]. efflux of AM1A4N-cyclosporine into bile, no gene assigned. PMID 1788988, 8361996, 8595701, 3276417. https://link.springer.com/chapter/10.1007/978-1-4419-0840-7_2
- O2 + AM1c (cyclosporine) => H+ + H2O + AM1Ac (cyclosporine) in the endoplasmic reticulum. oxidation of AM1c to AM1Ac in hepatocytes (alternative mechanism), no gene assigned. PMID 8595701, 8361996.
- NADPH + O2 + AM1AL (cyclosporine) => H2O + NADP+ + AM1A (cyclosporine) in the endoplasmic reticulum. formation of AM1A-cyclosporine in hepatocytes, no gene assigned. PMID 8361996, 2568911, 10503812.
- AM1A (cyclosporine) [endoplasmic reticulum] <=> AM1A (cyclosporine) [cytosol]. AM1ACSitr, no gene assigned.
- ATP [cytosol] + H2O [cytosol] + AM1A (cyclosporine) [cytosol] => ADP [cytosol] + H+ [cytosol] + Pi [cytosol] + AM1A (cyclosporine) [extracellular]. efflux of AM1A-cyclosporine into bile, no gene assigned. PMID 8361996, 8595701, 3276417, 1788988. https://link.springer.com/chapter/10.1007/978-1-4419-0840-7_2
- AM1A (cyclosporine) [cytosol] <=> AM1A (cyclosporine) [extracellular]. efflux of AM1A (cyclosporine) into portal blood, no gene assigned. PMID 8849485, 1389941, 8361996, 8595701.
- NADP+ + AM1 (cyclosporine) => H+ + NADPH + AM1AL (cyclosporine) in the cytosol. formation of AM1AL-cyclosporine in hepatocytes, no gene assigned. PMID 8361996, 2568911, 10503812.
- ATP [cytosol] + H2O [cytosol] + AM1AL (cyclosporine) [cytosol] => ADP [cytosol] + H+ [cytosol] + Pi [cytosol] + AM1AL (cyclosporine) [extracellular]. efflux of AM1AL-cyclosporine into bile, no gene assigned. PMID 1788988, 8361996, 8595701, 3276417. https://link.springer.com/chapter/10.1007/978-1-4419-0840-7_2
- AM1AL (cyclosporine) [cytosol] <=> AM1AL (cyclosporine) [extracellular]. efflux of AM1AL (cyclosporine) into portal blood, no gene assigned. PMID 8849485, 1389941, 8361996, 8595701.
- AM1AL (cyclosporine) [cytosol] <=> AM1AL (cyclosporine) [endoplasmic reticulum]. AM1ALCSitr, no gene assigned.
- H+ + SAH + AM1c9 (cyclosporine) => SAM + AM1c4N9 (cyclosporine) in the cytosol. demethylation of AM1c9 to AM1c4N9 in hepatocytes (alternative mechanism), no gene assigned. PMID 8595701, 8361996.
- ATP [cytosol] + H2O [cytosol] + AM1c4N9 (cyclosporine) [cytosol] => ADP [cytosol] + H+ [cytosol] + Pi [cytosol] + AM1c4N9 (cyclosporine) [extracellular]. efflux of AM1c4N9-cyclosporine into bile, no gene assigned. PMID 1788988, 8361996, 8595701, 3276417. https://link.springer.com/chapter/10.1007/978-1-4419-0840-7_2
- H+ + NADPH + O2 + AM1c (cyclosporine) => H2O + NADP+ + AM1c9 (cyclosporine) in the endoplasmic reticulum. oxidation of AM1c to AM1c9 in hepatocytes (alternative mechanism), no gene assigned. PMID 8595701, 8361996.
- AM1c9 (cyclosporine) [endoplasmic reticulum] <=> AM1c9 (cyclosporine) [cytosol]. AM1C9CSitr, no gene assigned.
- ATP [cytosol] + H2O [cytosol] + AM1c9 (cyclosporine) [cytosol] => ADP [cytosol] + H+ [cytosol] + Pi [cytosol] + AM1c9 (cyclosporine) [extracellular]. efflux of AM1c9-cyclosporine into bile, no gene assigned. PMID 8361996, 8595701, 3276417, 1788988. https://link.springer.com/chapter/10.1007/978-1-4419-0840-7_2
- AM1c9 (cyclosporine) [cytosol] <=> AM1c9 (cyclosporine) [extracellular]. efflux of AM1c9-cyclosporine into hepatic vein, no gene assigned. PMID 8361996, 8595701, 3276417, 1788988. https://link.springer.com/chapter/10.1007/978-1-4419-0840-7_2
- H+ + NADPH + O2 + cyclosporine => H2O + NADP+ + AM1c (cyclosporine) in the endoplasmic reticulum. oxidation of cyclosporine to AM1c in hepatocytes, no gene assigned. PMID 8361996, 2568911, 10503812.
- UDP-glucuronate + AM1c (cyclosporine) => H+ + UDP + AM1c-glucuronide (cyclosporine) in the endoplasmic reticulum. glucuronidation of AM1c in hepatocytes, no gene assigned. PMID 8361996.
- AM1c (cyclosporine) [endoplasmic reticulum] <=> AM1c (cyclosporine) [cytosol]. AM1CCSitr, no gene assigned.
- ATP [cytosol] + H2O [cytosol] + AM1c (cyclosporine) [cytosol] => ADP [cytosol] + H+ [cytosol] + Pi [cytosol] + AM1c (cyclosporine) [extracellular]. efflux of AM1c-cyclosporine into bile, no gene assigned. PMID 8361996, 8595701, 3276417, 1788988. https://link.springer.com/chapter/10.1007/978-1-4419-0840-7_2
- AM1c (cyclosporine) [cytosol] <=> AM1c (cyclosporine) [extracellular]. efflux of AM1c-cyclosporine into hepatic vein, no gene assigned. PMID 8361996, 8595701, 3276417, 1788988. https://link.springer.com/chapter/10.1007/978-1-4419-0840-7_2
- H+ + NADPH + O2 + cyclosporine => H2O + NADP+ + AM1 (cyclosporine) in the endoplasmic reticulum. oxidation of cyclosporine to AM1 in hepatocytes (EC 1.14.13.-, 1.14.14.1), encoded by V3C99_008127. PMID 8361996, 2568911, 10503812.
- AM1 (cyclosporine) [endoplasmic reticulum] <=> AM1 (cyclosporine) [cytosol]. AM1CSAitr, no gene assigned.
- AM1 (cyclosporine) [cytosol] <=> AM1 (cyclosporine) [extracellular]. efflux of AM1 (cyclosporine) into portal blood, no gene assigned. PMID 8849485, 1389941, 8361996, 8595701.
- ATP [cytosol] + H2O [cytosol] + AM1 (cyclosporine) [cytosol] => ADP [cytosol] + H+ [cytosol] + Pi [cytosol] + AM1 (cyclosporine) [extracellular]. efflux of AM1-cyclosporine into bile, no gene assigned. PMID 8361996, 8595701, 3276417, 1788988. https://link.springer.com/chapter/10.1007/978-1-4419-0840-7_2
- H+ + SAH + AM9 (cyclosporine) => SAM + AM4N9 (cyclosporine) in the cytosol. demethylation of AM9 to AM4N9 in hepatocytes, no gene assigned. PMID 8361996, 2568911, 10503812.
- AM4N9 (cyclosporine) [cytosol] <=> AM4N9 (cyclosporine) [extracellular]. efflux of AM4N9-cyclosporine into hepatic vein, no gene assigned. PMID 8361996, 8595701, 3276417, 1788988. https://link.springer.com/chapter/10.1007/978-1-4419-0840-7_2
- ATP [cytosol] + H2O [cytosol] + AM4N9 (cyclosporine) [cytosol] => ADP [cytosol] + H+ [cytosol] + Pi [cytosol] + AM4N9 (cyclosporine) [extracellular]. efflux of AM4N9-cyclosporine into bile, no gene assigned. PMID 8361996, 8595701, 3276417, 1788988. https://link.springer.com/chapter/10.1007/978-1-4419-0840-7_2
- AM4N9 (cyclosporine) [endoplasmic reticulum] <=> AM4N9 (cyclosporine) [cytosol]. AM4N9CSitr, no gene assigned.
- H+ + NADPH + O2 + AM4N (cyclosporine) => H2O + NADP+ + AM4N9 (cyclosporine) in the endoplasmic reticulum. oxidation of AM4N to AM4N9 in hepatocytes, no gene assigned. PMID 8361996, 2568911, 10503812.
- H+ + SAH + cyclosporine => SAM + AM4N (cyclosporine) in the cytosol. demethylation of cyclosporine to AM4N in hepatocytes, no gene assigned. PMID 8361996, 2568911, 10503812.
- ATP [cytosol] + H2O [cytosol] + AM4N (cyclosporine) [cytosol] => ADP [cytosol] + H+ [cytosol] + Pi [cytosol] + AM4N (cyclosporine) [extracellular]. efflux of AM4N-cyclosporine into bile, no gene assigned. PMID 8361996, 8595701, 3276417, 1788988. https://link.springer.com/chapter/10.1007/978-1-4419-0840-7_2
- AM4N (cyclosporine) [cytosol] <=> AM4N (cyclosporine) [extracellular]. efflux of AM4N (cyclosporine) into portal blood, no gene assigned. PMID 8849485, 1389941, 8361996, 8595701.
- AM4N (cyclosporine) [cytosol] <=> AM4N (cyclosporine) [endoplasmic reticulum]. AM4NCSitr, no gene assigned.
- H+ + NADPH + O2 + cyclosporine => H2O + NADP+ + AM9 (cyclosporine) in the endoplasmic reticulum. oxidation of cyclosporine to AM9 in hepatocytes (EC 1.14.13.-, 1.14.14.1), encoded by V3C99_008127. PMID 8361996, 2568911, 10503812.
- AM9 (cyclosporine) [endoplasmic reticulum] <=> AM9 (cyclosporine) [cytosol]. AM9CSAitr, no gene assigned.
- ATP [cytosol] + H2O [cytosol] + AM9 (cyclosporine) [cytosol] => ADP [cytosol] + H+ [cytosol] + Pi [cytosol] + AM9 (cyclosporine) [extracellular]. efflux of AM9-cyclosporine into bile, no gene assigned. PMID 8361996, 8595701, 3276417, 1788988. https://link.springer.com/chapter/10.1007/978-1-4419-0840-7_2
- AM9 (cyclosporine) [cytosol] <=> AM9 (cyclosporine) [extracellular]. efflux of AM9 (cyclosporine) into portal blood, no gene assigned. PMID 8849485, 1389941, 8361996, 8595701.
- H2O + atorvastatin-lactone => H+ + atorvastatin-acid in the cytosol. conversion of lactone to acid form of atorvastatin in hepatocytes (EC 3.1.1.2), encoded by V3C99_006365 or V3C99_006366. PMID 11038166, 14531725, 11950779.
- atorvastatin-acid [extracellular] <=> atorvastatin-acid [cytosol]. passive diffusion of atorvastatin into enterocytes, no gene assigned. PMID 21710988, 14531725.
- ATP [cytosol] + H2O [cytosol] + atorvastatin-acid [cytosol] => ADP [cytosol] + H+ [cytosol] + Pi [cytosol] + atorvastatin-acid [extracellular]. efflux of atorvastatin acid by P-gp from the enterocytes into lumen (EC 3.6.3.44), encoded by V3C99_006669 or V3C99_010198. PMID 10751037, 15616150.
- ATP + atorvastatin-acid => AMP + PPi + atorvastatin-lactone in the cytosol. lactonization of atorvastatin in hepatocytes, no gene assigned. PMID 11038166, 14531725, 11950779.
- atorvastatin-lactone [extracellular] <=> atorvastatin-lactone [cytosol]. passive diffusion of atorvastatin lactone into hepatocytes, no gene assigned. PMID 21710988, 14531725.
- ATP [cytosol] + H2O [cytosol] + atorvastatin-lactone [cytosol] => ADP [cytosol] + H+ [cytosol] + Pi [cytosol] + atorvastatin-lactone [extracellular]. efflux of atorvastatin lactone by P-gp from the enterocytes into lumen (EC 3.6.3.44), encoded by V3C99_006669 or V3C99_010198. PMID 15616150.
- atorvastatin-lactone [cytosol] <=> atorvastatin-lactone [endoplasmic reticulum]. ATVLACitr, no gene assigned.
- UDP-glucuronate + atorvastatin-lactone => H+ + UDP + atorvastatin-lactone-ether-glucuronide / G3 in the endoplasmic reticulum. glucuronidation of atorvastatin lactone to atorvastain lactone ether glucuronide (G3) in hepatocytes (EC 2.4.1.17), encoded by V3C99_007068 or V3C99_007069 or V3C99_007540 or V3C99_012650 or V3C99_012940 or V3C99_012941. PMID 17470524.
- H2O + atorvastatin-lactone-ether-glucuronide / G3 => glucuronate + atorvastatin-lactone in the endoplasmic reticulum. spontaneous conversion of atorvastain lactone ether glucuronide (G3) to atorvastatin-lactone in hepatocytes, no gene assigned. PMID 17470524.
- atorvastatin-acid [cytosol] <=> atorvastatin-acid [endoplasmic reticulum]. ATVACIDitr, no gene assigned.
- UDP-glucuronate + atorvastatin-acid => UDP + atorvastatin-acyl-glucuronide / G2 in the endoplasmic reticulum. glucuronidation of atorvastatin to atorvastatin acyl glucuronide (G2) in hepatocytes (EC 2.4.1.17), encoded by V3C99_007068 or V3C99_007069 or V3C99_007540 or V3C99_012650 or V3C99_012940 or V3C99_012941. PMID 17470524.
- atorvastatin-acyl-glucuronide / G2 => glucuronate + atorvastatin-lactone in the endoplasmic reticulum. spontaneous conversion of glucuronide (G2) to lactone form of atorvastatin, no gene assigned. PMID 17470524.
- 2 UDP-glucuronate + atorvastatin-acid => 2 H+ + 2 UDP + atorvastatin-ether-glucuronide -G1 in the endoplasmic reticulum. glucuronidation of atorvastatin to atorvastatin ether glucuronide (G1) in hepatocytes (EC 2.4.1.17), encoded by V3C99_007068 or V3C99_007069 or V3C99_007540 or V3C99_012650. PMID 17470524.
- 2 H2O + atorvastatin-ether-glucuronide -G1 => 2 glucuronate + atorvastatin-acid in the endoplasmic reticulum. spontaneous conversion of atorvastatin ether glucuronide (G1) to atorvastatin-acid, no gene assigned. PMID 17470524.
- H+ + NADPH + O2 + cerivastatin-M1 => H2O + NADP+ + cerivastatin-M24 in the endoplasmic reticulum. hydroxylation of cerivastatin-M1 to M24 in hepatocytes (EC 1.14.14.1, 1.14.13.-), encoded by V3C99_008127. PMID 10976657, 12433802, 9172950, 20739906, 9804052, 11129127.
- cerivastatin-M24 [endoplasmic reticulum] <=> cerivastatin-M24 [cytosol]. CRVSM24itr, no gene assigned.
- cerivastatin-M24 [cytosol] <=> cerivastatin-M24 [extracellular]. exit of cerivastatin-M24 into hepatic vein, no gene assigned. PMID 10976657.
- cerivastatin-M1 [cytosol] <=> cerivastatin-M1 [extracellular]. exit of cerivastatin-M1 into hepatic vein, no gene assigned. PMID 10976657.
- 2 H+ + NADPH + O2 + SAH + cerivastatin-M23 => H2O2 + NADP+ + SAM + cerivastatin-M24 in the endoplasmic reticulum. demethylation of cerivastatin-M23 to M24 in hepatocytes (EC 1.14.14.1, 1.14.13.-), encoded by V3C99_008127. PMID 10976657, 12433802, 9172950, 20739906, 9804052, 11129127.
- ATP [cytosol] + H2O [cytosol] + cerivastatin [extracellular] => ADP [cytosol] + H+ [cytosol] + Pi [cytosol] + cerivastatin [cytosol]. cerivastatin uptake by hepatocytes by active transport, no gene assigned. PMID 10976657.
- ATP [cytosol] + H2O [cytosol] + cerivastatin [cytosol] => ADP [cytosol] + H+ [cytosol] + Pi [cytosol] + cerivastatin [extracellular]. efflux of cerivastatin by P-gp or BCRP from the enterocytes into lumen (EC 3.6.3.44), encoded by V3C99_006669 or V3C99_010198. PMID 20103563.
- cerivastatin [extracellular] <=> cerivastatin [cytosol]. cerivastatin uptake by enterocytes, no gene assigned. PMID 10976657.
- cerivastatin [cytosol] <=> cerivastatin [endoplasmic reticulum]. CRVSitr, no gene assigned.
- 2 H+ + NADPH + O2 + SAH + cerivastatin => H2O2 + NADP+ + SAM + cerivastatin-M1 in the endoplasmic reticulum. demethylation of cerivastatin to M1 in hepatocytes (EC 1.14.14.1, 1.14.13.-), encoded by V3C99_008127. PMID 12433802, 9172950, 10976657, 20739906, 9804052, 11129127.
- UDP-glucuronate + cerivastatin-M1 => H+ + UDP + cerivastatin-M1-glucuronide in the endoplasmic reticulum. glucuronidation of cerivastatin-M1 (EC 2.4.1.17), encoded by V3C99_007068 or V3C99_007540. PMID 9172950, 11950779, 15801541.
- H2O + cerivastatin-M1-glucuronide => glucuronate + cerivastatin-M1 in the endoplasmic reticulum. beta-glucuronidase of cerivastatin-M1-glucuronide to M1 form (EC 3.2.1.31), encoded by V3C99_003803. PMID 9172950, 11950779, 15801541.
- SAM + cerivastatin-M1-glucuronide => glucuronate + H+ + SAH + cerivastatin-M22 in the endoplasmic reticulum. spontaneous conversion of glucuronide to cerivastatin-M22 in hepatocytes, no gene assigned. PMID 9172950, 11950779, 15801541.
- cerivastatin-M22 [endoplasmic reticulum] <=> cerivastatin-M22 [cytosol]. CRVSM22itr, no gene assigned.
- H+ + H2O + SAH + cerivastatin-M22 => SAM + cerivastatin-M1 in the cytosol. de-lactonization of cerivastatin-M22 to cerivastatin-M1 in hepatocytes, no gene assigned. PMID 9172950, 11950779, 15801541.
- H2O + cerivastatin-M23-glucuronide => glucuronate + cerivastatin-M23 in the endoplasmic reticulum. beta-glucuronidase of cerivastatin-M23-glucuronide to M23 form (EC 3.2.1.31), encoded by V3C99_003803. PMID 9172950, 11950779, 15801541.
- UDP-glucuronate + cerivastatin-M23 => H+ + UDP + cerivastatin-M23-glucuronide in the endoplasmic reticulum. glucuronidation of cerivastatin-M23 (EC 2.4.1.17), encoded by V3C99_007068 or V3C99_007540. PMID 9172950, 11950779, 15801541.
- SAM + cerivastatin-M23-glucuronide => glucuronate + H+ + SAH + cerivastatin-M31 in the endoplasmic reticulum. spontaneous conversion of glucuronide to cerivastatin-M31 in hepatocytes, no gene assigned. PMID 9172950, 11950779, 15801541.
- cyclosporine [extracellular] <=> cyclosporine [cytosol]. uptake of cyclosporine by the enterocytes, no gene assigned. PMID 1540489.
- ATP [cytosol] + H2O [cytosol] + cyclosporine [cytosol] => ADP [cytosol] + H+ [cytosol] + Pi [cytosol] + cyclosporine [extracellular]. efflux of cyclosporine by P-gp from the enterocytes into lumen (EC 3.6.3.44), encoded by V3C99_006669 or V3C99_010198. PMID 20103563.
- cyclosporine [cytosol] <=> cyclosporine [endoplasmic reticulum]. CSAitr, no gene assigned.
- ATP [cytosol] + H2O [cytosol] + dehydro-gliclazide [cytosol] => ADP [cytosol] + H+ [cytosol] + Pi [cytosol] + dehydro-gliclazide [extracellular]. excretion of dehydro-gliclazide into bile, no gene assigned. PMID 1794262.
- dehydro-gliclazide [cytosol] <=> dehydro-gliclazide [extracellular]. excretion of dehydro-gliclazide into hepatic vein, no gene assigned. PMID 8825191.
- NADP+ + Gliclazide => H+ + NADPH + dehydro-gliclazide in the cytosol. dehydrogenation of gliclazide to dehydro-gliclazide in hepatocytes, no gene assigned. PMID 8825191.
- 6 H+ + NADPH + 5 SAH + pravastatin => 2 H2O + NADP+ + 5 SAM + desacyl dehydro-pravastatin in the endoplasmic reticulum. oxidation of pravastatin to desacyl pravastatin in hepatocytes (EC 1.14.13.-), encoded by V3C99_008127. PMID 9929499, 1680649, 9804052, 11192474.
- desacyl dehydro-pravastatin [endoplasmic reticulum] <=> desacyl dehydro-pravastatin [cytosol]. DSPVSitr, no gene assigned.
- ATP [cytosol] + H2O [cytosol] + desacyl dehydro-pravastatin [cytosol] => ADP [cytosol] + H+ [cytosol] + Pi [cytosol] + desacyl dehydro-pravastatin [extracellular]. efflux of desacyl dehydro-pravastatin into bile, encoded by V3C99_006669 or V3C99_010198. PMID 16714062, 17177112.
- desacyl dehydro-pravastatin [cytosol] <=> desacyl dehydro-pravastatin [extracellular]. exit of desacyl dehydro-pravastatin into hepatic vein, no gene assigned. PMID 1680649, 11192473, 9804052, 16714062, 18563955.
- 3 H+ + O2 + 3 SAH + Tacrolimus => 3 SAM + 31-O-Desmethyl,19-Hydroxy,37, 39-Epoxy-tacrolimus in the endoplasmic reticulum. formation of epoxy derivative of tacrolimus in hepatocytes, no gene assigned. PMID 12190331, 7536652, 17965516, 16501005.
- ATP [cytosol] + H2O [cytosol] + Gliclazide [cytosol] => ADP [cytosol] + H+ [cytosol] + Pi [cytosol] + Gliclazide [extracellular]. excretion of gliclazide into bile, no gene assigned. PMID 1794262.
- Gliclazide [extracellular] <=> Gliclazide [cytosol]. uptake of gliclazide into enterocytes, no gene assigned. PMID 18844675, 1794262.
- Gliclazide [cytosol] <=> Gliclazide [endoplasmic reticulum]. GLZitr, no gene assigned.
- ATP + lovastatin-hydroxyacid form => AMP + PPi + lovastatin lactone form in the cytosol. reconversion of open acid form to lactone form of lovastatin, no gene assigned. PMID 11560866, 7905377, 11950779.
- H2O + lovastatin lactone form => H+ + lovastatin-hydroxyacid form in the cytosol. conversion of pro-durg lovastatin to active hydroxyacid form in hepatocytes (EC 3.1.1.2), encoded by V3C99_006365 or V3C99_006366. PMID 9929499, 15772423, 1929403.
- ATP [cytosol] + H2O [cytosol] + lovastatin-hydroxyacid form [cytosol] => ADP [cytosol] + H+ [cytosol] + Pi [cytosol] + lovastatin-hydroxyacid form [extracellular]. efflux of lovastatin acid by P-gp from the enterocytes into lumen (EC 3.6.3.44), encoded by V3C99_006669 or V3C99_010198. PMID 20103563.
- lovastatin-hydroxyacid form [cytosol] <=> lovastatin-hydroxyacid form [endoplasmic reticulum]. LVSTACIDitr, no gene assigned.
- H+ + NADPH + O2 + lovastatin-hydroxyacid form => H2O + NADP+ + 6'-beta-hydroxy-lovastatin-acid form in the endoplasmic reticulum. hydroxylation of lovastatin-hydroxyacid form to 6-beta-hydroxy-lovastatin-acid form (EC 1.14.13.-, 1.14.14.1), encoded by V3C99_008127. PMID 15998357.
- H+ + NADPH + O2 + lovastatin-hydroxyacid form => 2 H2O + NADP+ + 6'-exomethylene-lovastatin-acid form in the endoplasmic reticulum. hydroxylation of lovastatin-hydroxyacid form to 6-beta-hydroxy-lovastatin-acid form (EC 1.14.13.-, 1.14.14.1), encoded by V3C99_008127. PMID 15998357.
- ATP [cytosol] + H2O [cytosol] + lovastatin lactone form [cytosol] => ADP [cytosol] + H+ [cytosol] + Pi [cytosol] + lovastatin lactone form [extracellular]. efflux of lovastatin lactone by P-gp from the enterocytes into lumen (EC 3.6.3.44), encoded by V3C99_006669 or V3C99_010198. PMID 20103563.
- lovastatin lactone form [extracellular] <=> lovastatin lactone form [cytosol]. uptake of lovastatin by enterocytes, no gene assigned. PMID 16714062.
- lovastatin lactone form [cytosol] <=> lovastatin lactone form [endoplasmic reticulum]. LVSTitr, no gene assigned.
- H+ + NADPH + O2 + lovastatin lactone form => H2O + NADP+ + 3''-hydroxy-lovastatin lactone form in the endoplasmic reticulum. oxidation of lovastatin to 3-hydroxy-lovastatin in hepatocytes (EC 1.14.13.-, 1.14.14.1), encoded by V3C99_008127. PMID 1929403, 15998357, 11029845.
- 3''-hydroxy-lovastatin lactone form [endoplasmic reticulum] <=> 3''-hydroxy-lovastatin lactone form [cytosol]. 3HLVSTitr, no gene assigned.
- H+ + NADPH + O2 + lovastatin lactone form => H2O + NADP+ + 6'-beta-hydroxy-lovastatin lactone form in the endoplasmic reticulum. oxidation of lovastatin to 6-beta-hydroxy-lovastatin in hepatocytes (EC 1.14.13.-, 1.14.14.1), encoded by V3C99_008127. PMID 1929403, 15998357, 11029845.
- H+ + NADPH + O2 + lovastatin lactone form => 2 H2O + NADP+ + 6'-exomethylene-lovastatin lactone form in the endoplasmic reticulum. oxidation of lovastatin to 6-exomethylene-lovastatin in hepatocytes (EC 1.14.13.-, 1.14.14.1), encoded by V3C99_008127. PMID 1929403, 15998357, 11029845.
- Midazolam-glucuronide [cytosol] <=> Midazolam-glucuronide [extracellular]. efflux of midazolam-glucuronide into hepatic vein, no gene assigned. PMID 18256203, 7199324.
- Midazolam [extracellular] <=> Midazolam [cytosol]. uptake of midazolam by enterocytes, no gene assigned. PMID 17498391.
- ATP [cytosol] + H2O [cytosol] + Midazolam [cytosol] => ADP [cytosol] + H+ [cytosol] + Pi [cytosol] + Midazolam [extracellular]. efflux of midazolam by P-gp from the enterocytes into lumen (EC 3.6.3.44), encoded by V3C99_006669 or V3C99_010198. PMID 12751631.
- Midazolam [cytosol] <=> Midazolam [endoplasmic reticulum]. MDZitr, no gene assigned.
- UDP-glucuronate + Midazolam => UDP + Midazolam-glucuronide in the endoplasmic reticulum. MDZGLChr, no gene assigned.
- Midazolam-glucuronide [endoplasmic reticulum] <=> Midazolam-glucuronide [cytosol]. MDZGLCitr, no gene assigned.
- UDP-glucuronate + pravastatin => H+ + UDP + pravastatin glucuronide in the endoplasmic reticulum. glucuronidation of pravastatin in hepatocytes, no gene assigned. PMID 1680649, 11950779.
- pravastatin glucuronide [endoplasmic reticulum] <=> pravastatin glucuronide [cytosol]. PVSGLUCitr, no gene assigned.
- ATP [cytosol] + H2O [cytosol] + pravastatin glucuronide [cytosol] => ADP [cytosol] + H+ [cytosol] + Pi [cytosol] + pravastatin glucuronide [extracellular]. efflux of pravastatin glucuronide into bile, encoded by V3C99_006669 or V3C99_010198. PMID 16714062, 17177112.
- pravastatin glucuronide [cytosol] <=> pravastatin glucuronide [extracellular]. exit of pravastatin glucuronide into hepatic vein, no gene assigned. PMID 1680649, 11192473, 9804052, 16714062, 18563955.
- H+ [extracellular] + pravastatin [extracellular] <=> H+ [cytosol] + pravastatin [cytosol]. uptake of pravastatin by enterocytes via proton coupled mechanism, no gene assigned. PMID 11192473, 1680649.
- pravastatin [cytosol] <=> pravastatin [extracellular]. pravastatin exit into portal blood, no gene assigned. PMID 11192473.
- pravastatin [cytosol] <=> pravastatin [endoplasmic reticulum]. PVSitr, no gene assigned.
- 2 H+ + 2 NADPH + 2 O2 + pravastatin => H2O2 + 2 NADP+ + triol metabolite of pravastatin in the endoplasmic reticulum. formation of triol metabolite of pravastatin in hepatocytes (EC 1.14.13.-), encoded by V3C99_008127. PMID 9929499, 1680649, 9804052, 11192474.
- triol metabolite of pravastatin [endoplasmic reticulum] <=> triol metabolite of pravastatin [cytosol]. TRIPVSitr, no gene assigned.
- ATP [cytosol] + H2O [cytosol] + triol metabolite of pravastatin [cytosol] => ADP [cytosol] + H+ [cytosol] + Pi [cytosol] + triol metabolite of pravastatin [extracellular]. efflux of triol metabolite of pravastatin into bile, encoded by V3C99_006669 or V3C99_010198. PMID 16714062, 17177112.
- triol metabolite of pravastatin [cytosol] <=> triol metabolite of pravastatin [extracellular]. exit of triol metabolite of pravastatin into hepatic vein, no gene assigned. PMID 1680649, 11192473, 9804052, 16714062, 18563955.
- ATP [cytosol] + H2O [cytosol] + simvastatin dihydroxy acid form [cytosol] => ADP [cytosol] + H+ [cytosol] + Pi [cytosol] + simvastatin dihydroxy acid form [extracellular]. efflux of simvastatin dihydroxy acid form into bile, encoded by V3C99_006669 or V3C99_010198. PMID 19482594, 16321621, 15497697. ISBN:9780071769396
- simvastatin dihydroxy acid form [cytosol] <=> simvastatin dihydroxy acid form [extracellular]. efflux of simvastatin dihydroxy acid form into hepatic vein, no gene assigned. PMID 1971563.
- H2O + simvastatin-acyl-glucuronide => glucuronate + H+ + simvastatin dihydroxy acid form in the endoplasmic reticulum. beta-glucuronidation of simvastatin-acyl-glucuronide to simvastatin dihydroxy acid form (EC 3.2.1.31), encoded by V3C99_003803. PMID 11950779.
- UDP-glucuronate + simvastatin dihydroxy acid form => UDP + simvastatin-acyl-glucuronide in the endoplasmic reticulum. glucuronidation of the open acid form of simvastatin (EC 2.4.1.17), encoded by V3C99_007068 or V3C99_007540. PMID 11950779.
- simvastatin-acyl-glucuronide => glucuronate + simvastatin lactone form in the endoplasmic reticulum. spontaneous conversion of glucuronide to lactone form of simvastatin, no gene assigned. PMID 11950779.
- simvastatin lactone form [cytosol] <=> simvastatin lactone form [endoplasmic reticulum]. SMVitr, no gene assigned.
- simvastatin dihydroxy acid form [cytosol] <=> simvastatin dihydroxy acid form [endoplasmic reticulum]. SMVACIDitr, no gene assigned.
- ATP [cytosol] + H2O [cytosol] + simvastatin lactone form [cytosol] => ADP [cytosol] + H+ [cytosol] + Pi [cytosol] + simvastatin lactone form [extracellular]. efflux of simvastatin by P-gp from the enterocytes into lumen (EC 3.6.3.44), encoded by V3C99_006669 or V3C99_010198. PMID 15616150.
- simvastatin lactone form [extracellular] <=> simvastatin lactone form [cytosol]. uptake of simvastatin by enterocytes, no gene assigned. PMID 16714062.
- H2O + simvastatin lactone form => H+ + simvastatin dihydroxy acid form in the cytosol. conversion of simvastatin pro-drug to active form (EC 3.1.1.2), encoded by V3C99_006365 or V3C99_006366. PMID 1976071, 9321523, 1971563, 11950779.
- ATP + simvastatin dihydroxy acid form => AMP + PPi + simvastatin lactone form in the cytosol. conversion of open acid form to lactone form of simvastatin, no gene assigned. PMID 11950779.
- Tacrolimus [extracellular] <=> Tacrolimus [cytosol]. uptake of tacrolimus by enterocytes, no gene assigned. PMID 12676880.
- ATP [cytosol] + H2O [cytosol] + Tacrolimus [cytosol] => ADP [cytosol] + H+ [cytosol] + Pi [cytosol] + Tacrolimus [extracellular]. efflux of tacrolimus into intestinal lumen by P-gp, encoded by V3C99_006669 or V3C99_010198. https://link.springer.com/chapter/10.1007/978-1-4419-0840-7_2
- Tacrolimus [cytosol] <=> Tacrolimus [endoplasmic reticulum]. TACRitr, no gene assigned.